MNXR130126: streptopain

Reaction: 2-Aminobenzoyl-SAAIK (MNXM165841) + AGA-3-nitrotyrosine (MNXM166907) = 2-Aminobenzoyl-SAAIKAGA-3-nitrotyrosine (MNXM165842) + H2O (WATER)
Not balanced or not checked.
Compounds:
- 2-Aminobenzoyl-SAAIK (MNXM165841; sabiorkM:26011)
- AGA-3-nitrotyrosine (MNXM166907; sabiorkM:26012)
- 2-Aminobenzoyl-SAAIKAGA-3-nitrotyrosine (MNXM165842; sabiorkM:26013)
- H2O (WATER; mnx:WATER), H2O, charge 0, SMILES [H]O[H]
EC numbers: 3.4.22.10 (streptopain)

The same reaction in each source database:
- SABIO-RK 10889: H2O + 2-Aminobenzoyl-SAAIKAGA-3-nitrotyrosine = 2-Aminobenzoyl-SAAIK + AGA-3-nitrotyrosine
